Type: protein
Organism: Homo sapiens

Targets:
[this protein] down-regulates SMAD3 by binding. PMID 14612439
[this protein] down-regulates the activity of SMAD3/SMAD4 (complex) by binding. PMID 14612439

Regulator: EID2
Identifier: Q8N6I1
Protein name: EP300-interacting inhibitor of differentiation 2